Organism: Homo sapiens
Category: Metabolite Pathway / Drug Action

## Summary
Trazodone is a drug that sometimes acts as a H1-antihistamine. H1-antihistamines interfere with the agonist action of histamine at the H1 receptor and are administered to attenuate inflammatory process in order to treat conditions such as allergic rhinitis, allergic conjunctivitis, and urticaria. H1-antihistamines act on H1 receptors in T-cells to inhibit the immune response, in blood vessels to constrict dilated blood vessels, and in smooth muscles of lungs and intestines to relax those muscles. H1-antihistamines interfere with the agonist action of histamine at the H1 receptor and are administered to attenuate inflammatory process in order to treat conditions such as allergic rhinitis, allergic conjunctivitis, and urticaria. H1-antihistamines act on H1 receptors in T-cells to inhibit the immune response, in blood vessels to constrict dilated blood vessels, and in smooth muscles of lungs and intestines to relax those muscles. Allergies causes blood vessel dilation which causes swelling (edema) and fluid leakage. Trazodone also inhibits the H1 histamine receptor on bronchiole smooth muscle myocytes. This normally activates the Gq signalling cascade which activates phospholipase C which catalyzes the production of Inositol 1,4,5-trisphosphate (IP3) and Diacylglycerol (DAG). Because of the inhibition, IP3 doesn't activate the release of calcium from the sarcoplasmic reticulum, and DAG doesn't activate the release of calcium into the cytosol of the endothelial cell. This causes a low concentration of calcium in the cytosol, and it, therefore, cannot bind to calmodulin.Calcium bound calmodulin is required for the activation of myosin light chain kinase. This prevents the phosphorylation of myosin light chain 3, causing an accumulation of myosin light chain 3. This causes muscle relaxation, opening up the bronchioles in the lungs, making breathing easier.

## Proteins
Protein kinase C alpha type (PRKCA, P17252); Myosin light chain kinase, smooth muscle (MYLK, Q15746); Histamine H1 receptor (HRH1, P35367); Voltage-dependent P/Q-type calcium channel subunit alpha-1A (CACNA1A, O00555); Voltage-dependent L-type calcium channel subunit beta-1 (CACNB1, Q02641); Voltage-dependent calcium channel subunit alpha-2/delta-2 (CACNA2D2, Q9NY47); Inositol 1,4,5-trisphosphate receptor type 1 (ITPR1, Q14643); Myosin light chain 3 (MYL3, P08590); Calmodulin-1 (CALM1, P0DP23); Phospholipase; Calmodulin; Kinase

## Genes in the diagram
GNAQ, PLCB1, PPP1CB

## Compounds and other labels in the diagram
Calcium; diacylglycerol; Histamine; Inhibition; Inositol 1,4,5-trisphosphate; Magnesium; Manganese; Phosphatidylinositol 4,5-bisphosphate; Protein; Trazodone

## References
PMID 29126136, PMID 17139284, PMID 17016423, PMID 6387510, PMID 6385987, PMID 7925473, PMID 12508121, PMID 3417683, PMID 3357795, PMID 2789520, PMID 11118617, PMID 10760467, PMID 9628581, PMID 10198165

Pathway: Trazodone H1 Antihistamine Smooth Muscle Relaxation Action Pathway (SMP0174959, PW176645)